Reaction: cyclic alcohol:quinone oxidoreductase
KEGG reaction R09742

## Equation
Cyclic alcohol + Quinone <=> Cyclic ketone + Hydroquinone

## Compounds
* Cyclic alcohol (C03491)
* Quinone (C15602)
* Hydroquinone (C15603)
* Cyclic ketone (C19862)

## Enzymes
* cyclic alcohol dehydrogenase (quinone) (EC 1.1.5.7)
